Automatic matches of the figure's words to Homo sapiens gene names (unchecked): SPRY4-IT1, GSK3B, APC, MIR6882, CTNNB1, TCF7L2

Caption: A schematic model indicating that SPRY4‐IT1 competitively binds to miR‐217 and TCF7L2, consequently regulating the Wnt/β‐catenin signalling pathway to promote stemness of breast cancer cells
Paper: LncRNA SPRY4‐IT1 regulates breast cancer cell stemness through competitively binding miR‐6882‐3p with TCF7L2. Xinyue Song, et al. J Cell Mol Med. 2020 Jan;24(1):772-784. PMC6933354, F6
Pathway figure: Schematic model indicating that SPRY4‐IT1 competitively binds to miR‐217 and TCF7L2, consequently regulating the Wnt/B‐catenin signalling pathway to promote stemness of breast cancer cells
